# nickel transport system substrate-binding protein
KEGG ortholog K25103
Symbol: nikZ

[Functional classification]
KEGG Orthology (KO) > Brite Hierarchies > Protein families: signaling and cellular processes > Transporters
Transporters > ABC transporters, prokaryotic type > Peptide and nickel transporters > Nickel transporter

[Cross-references]
COG: COG0747
TC: 3.A.1.5.28

[References]
Howlett RM et al. Hydrogenase activity in the foodborne pathogen Campylobacter jejuni depends upon a novel ABC-type nickel transporter (NikZYXWV) and is SlyD-independent. Microbiology (Reading) 158:1645-1655 (2012) doi:10.1099/mic.0.054130-0
